L-methionine biosynthesis via salvage pathway in Candida albicans (strain SC5314 / ATCC MYA-2876) (Yeast)

Class: Amino-acid biosynthesis

Sub-pathway: S-methyl-5-thio-alpha-D-ribose 1-phosphate from S-methyl-5'-thioadenosine (phosphorylase route)
Step 1 of 1: S-methyl-5'-thioadenosine phosphorylase, gene MEU1 (CAALFM_C303790WA), UniProt Q59ST1, EC 2.4.2.28
  S-methyl-5'-thioadenosine + phosphate => 5-(methylsulfanyl)-alpha-D-ribose 1-phosphate + adenine [RHEA:11852]
  Location: Cytoplasm. Nucleus
  Function: Catalyzes the phosphorolytic cleavage of S-methyl-5'-thioadenosine (MTA) to adenine and 5-methylthioribose1-phosphate. Involved in the breakdown of MTA, a major by-product of polyamine biosynthesis. Responsible for the first step in the methionine salvage pathway after MTA has been generated from S-adenosylmethionine. Has broad substrate specificity with 6-aminopurine nucleosides as preferred substrates.
  Evidence for the pathway: by sequence model

Sub-pathway: L-methionine from S-methyl-5-thio-alpha-D-ribose 1-phosphate
Step 1 of 6: Methylthioribose-1-phosphate isomerase, gene MRI1 (CAALFM_C201160WA), UniProt Q5AD59, EC 5.3.1.23
  5-(methylsulfanyl)-alpha-D-ribose 1-phosphate = 5-(methylsulfanyl)-D-ribulose 1-phosphate [RHEA:19989]
  Location: Cytoplasm. Nucleus
  Evidence for the pathway: by sequence model
Step 2 of 6: Methylthioribulose-1-phosphate dehydratase, gene MDE1 (CAALFM_C502820CA), UniProt Q5AG73, EC 4.2.1.109
  5-(methylsulfanyl)-D-ribulose 1-phosphate = 5-methylsulfanyl-2,3-dioxopentyl phosphate + H2O [RHEA:15549]
  Cofactors: Zn(2+)
  Location: Cytoplasm
  Function: Catalyzes the dehydration of methylthioribulose-1-phosphate (MTRu-1-P) into 2,3-diketo-5-methylthiopentyl-1-phosphate (DK-MTP-1-P).
  Evidence for the pathway: by sequence model
Step 3 of 6: Enolase-phosphatase E1, gene UTR4 (CAALFM_C201860CA), UniProt Q5AM80, EC 3.1.3.77
  5-methylsulfanyl-2,3-dioxopentyl phosphate + H2O = 1,2-dihydroxy-5-(methylsulfanyl)pent-1-en-3-one + phosphate [RHEA:21700]
  Cofactors: Mg(2+)
  Location: Cytoplasm. Nucleus
  Function: Bifunctional enzyme that catalyzes the enolization of 2,3-diketo-5-methylthiopentyl-1-phosphate (DK-MTP-1-P) into the intermediate 2-hydroxy-3-keto-5-methylthiopentenyl-1-phosphate (HK-MTPenyl-1-P), which is then dephosphorylated to form the acireductone 1,2-dihydroxy-3-keto-5-methylthiopentene (DHK-MTPene).
  Evidence for the pathway: by sequence model
Step 4 of 6: Enolase-phosphatase E1, gene UTR4 (CAALFM_C201860CA), UniProt Q5AM80, EC 3.1.3.77
  5-methylsulfanyl-2,3-dioxopentyl phosphate + H2O = 1,2-dihydroxy-5-(methylsulfanyl)pent-1-en-3-one + phosphate [RHEA:21700]
  Cofactors: Mg(2+)
  Location: Cytoplasm. Nucleus
  Function: Bifunctional enzyme that catalyzes the enolization of 2,3-diketo-5-methylthiopentyl-1-phosphate (DK-MTP-1-P) into the intermediate 2-hydroxy-3-keto-5-methylthiopentenyl-1-phosphate (HK-MTPenyl-1-P), which is then dephosphorylated to form the acireductone 1,2-dihydroxy-3-keto-5-methylthiopentene (DHK-MTPene).
  Evidence for the pathway: by sequence model
Step 5 of 6: Acireductone dioxygenase, gene ADI1 (CAALFM_C111100WA), UniProt Q59WJ5, EC 1.13.11.54, 1.13.11.53
  1,2-dihydroxy-5-(methylsulfanyl)pent-1-en-3-one + O2 = 4-methylsulfanyl-2-oxobutanoate + formate + 2 H(+) [RHEA:24504]
  1,2-dihydroxy-5-(methylsulfanyl)pent-1-en-3-one + O2 = 3-(methylsulfanyl)propanoate + CO + formate + 2 H(+) [RHEA:14161]
  Cofactors: Fe(2+), Ni(2+)
  Location: Cytoplasm. Nucleus
  Function: Catalyzes 2 different reactions between oxygen and the acireductone 1,2-dihydroxy-3-keto-5-methylthiopentene (DHK-MTPene) depending upon the metal bound in the active site. Fe-containing acireductone dioxygenase (Fe-ARD) produces formate and 2-keto-4-methylthiobutyrate (KMTB), the alpha-ketoacid precursor of methionine in the methionine recycle pathway. Ni-containing acireductone dioxygenase (Ni-ARD) produces methylthiopropionate, carbon monoxide and formate, and does not lie on the methionine recycle pathway.
  Evidence for the pathway: by sequence model
